Relations of Homo sapiens ARL16 in Comparative Toxicogenomics Database, through Pathway Commons

ARL16 is affected by N(alpha)-methyl-L-tryptophan [PMID 31054353]; acrylamide [PMID 32763439]; benzo[a]pyrene [PMID 27901495]; chloropicrin [PMID 28476498]; crocidolite asbestos [PMID 29523930]; dicrotophos [PMID 28302478]; doxorubicin [PMID 29803840]; perfluorohexanesulfonic acid [PMID 25812627]; perfluorononanoic acid [PMID 25812627]; perfluorooctane-1-sulfonic acid [PMID 25812627]; perfluorooctanoic acid [PMID 25812627]; testosterone [PMID 33359661]; valproic acid [PMID 23179753, 27188386, 29154799].